N(omega)-methyl-L-arginyl-[protein] + 2-oxoglutarate + O2 = L-arginyl-[protein] + formaldehyde + succinate + CO2
Rhea reaction RHEA:58356

Participants:
- N(omega)-methyl-L-arginyl-[protein]: GENERIC:11990; reactive part N(omega)-methyl-L-arginine residue (CHEBI:65280)
- 2-oxoglutarate [2-oxoglutarate(2−)]: CHEBI:16810; formula C5H4O5, charge -2; SMILES O=C([O-])CCC(=O)C(=O)[O-]
- O2 [dioxygen]: CHEBI:15379; formula O2, charge 0; SMILES O=O
- L-arginyl-[protein]: GENERIC:10532; reactive part L-arginine residue (CHEBI:29965)
- formaldehyde: CHEBI:16842; formula CH2O, charge 0; SMILES C=O
- succinate [succinate(2−)]: CHEBI:30031; formula C4H4O4, charge -2; SMILES O=C([O-])CCC(=O)[O-]
- CO2 [carbon dioxide]: CHEBI:16526; formula CO2, charge 0; SMILES O=C=O
Reaction SMILES (left to right): *N[C@@H](CCCNC(=[NH2+])NC)C(*)=O.O=C([O-])CCC(=O)C(=O)[O-].O=O>>*N[C@@H](CCCNC(N)=[NH2+])C(*)=O.[H]C([H])=O.O=C([O-])CCC(=O)[O-].O=C=O
Status: approved, chemically balanced.
Comment: RHEA:58356 part of RHEA:58348. RHEA:58356 part of RHEA:58468.

Literature: PMID:24498420, PMID:17947579, PMID:24360279
